A lipid-related gene of Homo sapiens (LIPID MAPS Proteome Database).

Summary: This gene encodes a highly conserved protein consisting entirely of PLAT (polycystin/lipoxygenase/alpha-toxin) domains, thought to be involved in targeting proteins to the plasma membrane. Studies in mice show that this gene is expressed in the mechanosensory hair cells in the inner ear, and mutations in this gene lead to auditory defects, indicating that this gene is essential for normal hair cell function. Screening of human families segregating deafness identified a mutation in this gene which causes DFNB77, a progressive form of autosomal-recessive nonsyndromic hearing loss (ARNSHL). Alternatively spliced transcript variants encoding different isoforms have been noted for this gene. [provided by RefSeq, Mar 2010]
GO function: calcium channel activity (IBA)
GO process: calcium ion transmembrane transport (IBA); detection of mechanical stimulus (IBA); sensory perception of sound (IMP)
GO component: membrane (IBA); stereocilium (ISS)
Domains: Lipase/lipooxygenase, PLAT/LH2; PLAT/LH2 domain

The entry described above is LOXHD1, lipoxygenase homology domains 1 (Homo sapiens).